Data on one enzyme class from the literature (BRENDA)
Reaction: reduced riboflavin + NAD(P)+ = riboflavin + NAD(P)H + H+

Fontecave, M.; Eliasson, R.; Reichard, P. NAD(P)H:flavin oxidoreductase of Escherichia coli (1987), J. Biol. Chem., 262, 12325-12331.
Organisms: Escherichia coli
Substrates and products: FAD + NADH + H+ -> FADH2 + NAD+ (no activity with FAD + NADPH); FMN + NADH + H+ -> FMNH2 + NAD+; FMN + NADPH + H+ -> FMNH2 + NADP+ (very low activity); riboflavin + NADH + H+ -> reduced riboflavin + NAD+; riboflavin + NADPH + H+ -> reduced riboflavin + NADP+
Inhibitors (-): iodoacetate; no inhibition by EDTA, desferal or dicoumarol; N-ethylmaleimide
KM: 0.0006 mM for riboflavin (second substrate: NADH, pH 7.5, 23°C); 0.0008 mM for FAD (second substrate: NADH, pH 7.5, 23°C); 0.0008 mM for FMN (second substrate: NADH, pH 7.5, 23°C); 0.0016 mM for riboflavin (second substrate: NADPH, pH 7.5, 23°C); 0.002 mM for FMN (second substrate: NADPH, pH 7.5, 23°C); 0.025 mM for NADH (second substrate riboflavin, pH 7.5, 23°C); 0.043 mM for NADPH (second substrate riboflavin, pH 7.5, 23°C)
Specific activity: 0.36 µmol/min/mg (pH 7.5, 23°C)
Subunits: monomer (1 * 28000-29000, SDS-PAGE)
Molecular weight: 28000 Da (gel filtration)
pH optimum: 7.5 (assay at)
Temperature optimum: 23 °C (assay at)
pI: 4.9 (isoelectric focusing)
pH stability: 7.4 (stable at pH 7.4, except at low protein concentrations)
Stability: dilute solutions can be stabilized by the addition of bovine serum albumin (0.1 mg/ml) and/or by glycerol

Spyrou, G.; Haggard-Ljungquist, E.; Krook, M.; Joernvall, H.; Nilsson, E.; Reichard, P. Characterization of the flavin reductase gene (fre) of Escherichia coli and construction of a plasmid for overproduction of the enzyme (1991), J. Bacteriol., 173, 3673-3679.
Organisms: Escherichia coli
Substrates and products: riboflavin + NADPH + H+ -> reduced riboflavin + NADP+
Function: physiological function (in Escherichia coli NAD(P)H:flavin oxidoreductase is part of a multienzyme system that reduces the Fe(III) center of ribonucleotide reductase to Fe(II) and thereby sets the stage for the generation by dioxygen of a free tyrosyl radical required for enzyme activity)
Subunits: x * 26212, calculated from sequence
Molecular weight: 26212 Da (x * 26212, calculated from sequence)
Cloning: construction of a bacterial strain that overproduces the enzyme approximately 100fold

Ingelman, M.; Ramaswamy, S.; Niviere, V.; Fontecave, M.; Eklund, H. Crystal structure of NAD(P)H:flavin oxidoreductase from Escherichia coli (1999), Biochemistry, 38, 7040-7049.
Organisms: Escherichia coli
Substrates and products: interactions for flavin substrates are provided by a hydrophobic isoalloxazine binding site that also contains a serine and a threonine, which form hydrogen bonds to the isoalloxazine of bound riboflavin in a substrate complex
Crystal structure: vapor diffusion method

Okai, M.; Ohtsuka, J.; Asano, A.; Guo, L.; Miyakawa, T.; Miyazono, K.; Nakamura, A.; Okada, A.; Zheng, H.; Kimura, K.; Nagata, K.; Tanokura, M. High pressure refolding, purification, and crystallization of flavin reductase from Sulfolobus tokodaii strain 7 (2012), Protein Expr. Purif., 84, 214-218.
Organisms: Sulfurisphaera tokodaii, Sulfurisphaera tokodaii 7
Substrates and products: FMN + NADH + H+ -> FMNH2 + NAD+ [Sulfurisphaera tokodaii, Sulfurisphaera tokodaii 7]
Cofactors: FMN (the purified refolded enzyme does not contain FMN, unlike the same enzyme expressed as a soluble protein. After the addition of FMN to the protein solution, the refolded enzyme shows a higher activity than the enzyme expressed as the soluble protein) [Sulfurisphaera tokodaii]
Crystal structure: crystals of the refolded enzyme are obtained by adding FMN, FAD, or riboflavin to the protein solution and without the addition of flavin compound [Sulfurisphaera tokodaii]
Cloning: expressed of N-terminally His-tagged HpaCSt protein in Escherichia coli [Sulfurisphaera tokodaii]

Man, Z.; Rao, Z.; Xu, M.; Guo, J.; Yang, T.; Zhang, X.; Xu, Z. Improvement of the intracellular environment for enhancing L-arginine production of Corynebacterium glutamicum by inactivation of H2O2-forming flavin reductases and optimization of ATP supply (2016), Metab. Eng., 38, 310-321 .
Organisms: Corynebacterium crenatum, Corynebacterium crenatum SYPA5-5
Natural substrates and products: FAD + NAD(P)H <=> FADH2 + NAD(P)+ [Corynebacterium crenatum]; FMN + NAD(P)H <=> FMNH2 + NAD(P)+ [Corynebacterium crenatum]
Substrates and products: FAD + NADPH <=> FADH2 + NADP+ [Corynebacterium crenatum]; FMN + NADH <=> FMNH2 + NAD+ [Corynebacterium crenatum]; FMN + NADPH <=> FMNH2 + NADP+ [Corynebacterium crenatum]; riboflavin + NADH <=> FMNH2 + NAD+ (preferred substrate) [Corynebacterium crenatum]
Cofactors: NAD+ [Corynebacterium crenatum]; NADH [Corynebacterium crenatum]; NADP+ [Corynebacterium crenatum]; NADPH [Corynebacterium crenatum]
KM: 0.0044 mM for NADH (with riboflavin, pH 7.5, 30°C, recombinant enzyme) [Corynebacterium crenatum]; 0.0052 mM for NADH (with FMN, pH 7.5, 30°C, recombinant enzyme) [Corynebacterium crenatum]; 0.0056 mM for NADH (with FAD, pH 7.5, 30°C, recombinant enzyme) [Corynebacterium crenatum]; 0.0068 mM for NADPH (with FMN, pH 7.5, 30°C, recombinant enzyme) [Corynebacterium crenatum]; 0.0085 mM for NADPH (with FAD, pH 7.5, 30°C, recombinant enzyme) [Corynebacterium crenatum]
kcat: 0.061 s-1 for NADPH (with FAD, pH 7.5, 30°C, recombinant enzyme) [Corynebacterium crenatum]; 0.069 s-1 for NADPH (with FMN, pH 7.5, 30°C, recombinant enzyme) [Corynebacterium crenatum]; 0.09 s-1 for NADH (with FMN, pH 7.5, 30°C, recombinant enzyme) [Corynebacterium crenatum]; 0.547 s-1 for NADH (with riboflavin, pH 7.5, 30°C, recombinant enzyme) [Corynebacterium crenatum]; 0.603 s-1 for NADH (with FAD, pH 7.5, 30°C, recombinant enzyme) [Corynebacterium crenatum]
kcat/KM: 7.18 mM-1 s-1 for NADPH (with FAD, pH 7.5, 30°C, recombinant enzyme) [Corynebacterium crenatum]; 10.15 mM-1 s-1 for NADPH (with FMN, pH 7.5, 30°C, recombinant enzyme) [Corynebacterium crenatum]; 17.31 mM-1 s-1 for NADH (with FMN, pH 7.5, 30°C, recombinant enzyme) [Corynebacterium crenatum]; 107.68 mM-1 s-1 for NADH (with FAD, pH 7.5, 30°C, recombinant enzyme) [Corynebacterium crenatum]; 136.75 mM-1 s-1 for NADH (with riboflavin, pH 7.5, 30°C, recombinant enzyme) [Corynebacterium crenatum]
Variants: improvement of the intracellular environment for enhancing L-arginine production of Corynebacterium glutamicum by inactivation of H2O2-forming flavin reductases and optimization of ATP supply. Construction of mutants of gene frd1, strain 5-5(frd1) and deletion strains 5-5DELTAfrd1 and 5-5DELTAfrd12. The extracellular H2O2 concentrations of mutants 5-5DELTAfrd1 and 5-5DELTAfrd12 are lower than that of the wild-type strain SYPA5-5, and the extracellular H2O2 concentrations of mutant 5-5(frd1) is increased compared to the wild-type. Flavin reductase activities in frd1 and frd2 overexpression and deletion strains with NADH and FAD, overview [Corynebacterium crenatum]
pH optimum: 7.5 (assay at) [Corynebacterium crenatum]
Temperature optimum: 30 °C (assay at) [Corynebacterium crenatum]
Cloning: gene frd1, DNA and amino acid sequence determination and analysis, sequence comparisons, recombinant overexpression of N-terminally His-tagged enzyme in Escherichia coli strain BL21(DE3) [Corynebacterium crenatum]
Purification: recombinant N-terminally His-tagged enzyme from Escherichia coli strain BL21(DE3) by nickel affinity chromatography [Corynebacterium crenatum]

Caux, C.; Guigliarelli, B.; Vives, C.; Biaso, F.; Horeau, M.; Hassoune, H.; Petit-Hartlein, I.; Juillan-Binard, C.; Torelli, S.; Fieschi, F.; Niviere, V. Membrane-bound flavocytochrome MsrQ is a substrate of the flavin reductase Fre in Escherichia coli (2021), ACS Chem. Biol., 16, 2547-2559 .
Organisms: Escherichia coli
Natural substrates and products: enzyme Fre uses the FMN MsrQ cofactor as a substrate to catalyze the electron transfer from cytosolic NADH to the heme. Formation of a specific complex between MsrQ and Fre could favor this unprecedented mechanism, which most likely involves transfer of the reduced FMN cofactor from the Fre active site to MsrQ. Fre forms a specific complex with wild-type MsrQ and the MsrQ H151A mutant. The H151A mutation has no significant quantitative effects on the MsrQ/Fre interaction. Since the MsrQ H151A mutation specifically induces the loss of the FMN cofactor, these data suggest that the flavin cofactor is not involved in the formation of the MsrQ/Fre complex; riboflavin + NADH + H+ -> reduced riboflavin + NAD+; riboflavin + NADPH + H+ -> reduced riboflavin + NADP+
Cofactors: NADH; NADPH
Function: physiological function (the flavin reductase Fre in Escherichia coli reduces the cofactor FMN of MsrQ, that is part of MsrPQ, a distinct type of methionine sulfoxide reductase (Msr) system found in bacteria. It is specifically involved in the repair of periplasmic methionine residues that are oxidized by hypochlorous acid. MsrP is a periplasmic molybdoenzyme that carries out the Msr activity, whereas MsrQ, an integral membrane-bound hemoprotein, acts as the physiological partner of MsrP to provide electrons for catalysis. MsrQ holds a flavin mononucleotide (FMN) cofactor that occupies the site where a second heme binds in other members of the FDR superfamily on the cytosolic side of the membrane. EPR spectroscopy indicates that the FMN cofactor can accommodate a radical semiquinone species. The cytosolic flavin reductase Fre has previously been shown to reduce the MsrQ heme. Fre uses the FMN MsrQ cofactor as a substrate to catalyze the electron transfer from cytosolic NADH to the heme. Formation of a specific complex between MsrQ and Fre favors this unprecedented mechanism, which most likely involves transfer of the reduced FMN cofactor from the Fre active site to MsrQ)
Localisation: cytosol
pH optimum: 7.6 (assay at)
Temperature optimum: 20 °C (assay at)

Enzyme: EC 1.5.1.41: riboflavin reductase [NAD(P)H].
Class: Oxidoreductases > Acting on the CH-NH group of donors > With NAD+ or NADP+ as acceptor
Synonyms: flavin reductase HpaCSt, frd1, Frd181, fre, NAD(P)H-dependent H2O2-forming flavin reductase, NAD(P)H:flavin oxidoreductase
BRENDA pathways: flavin biosynthesis; vitamin B12 metabolism
KEGG pathways: Biosynthesis of secondary metabolites; Biosynthesis of type II polyketide products; Riboflavin metabolism
MetaCyc pathways: 5,6-dimethylbenzimidazole biosynthesis I (aerobic); bacterial bioluminescence; dibenzothiophene desulfurization; two-component alkanesulfonate monooxygenase
Fontecave 1987, Names used: NAD(P)H:flavin oxidoreductase
Spyrou 1991, Protein: fre (P0AEN1)
Spyrou 1991, Names used: fre; NAD(P)H:flavin oxidoreductase
Ingelman 1999, Protein: fre (P0AEN1)
Okai 2012, Names used: flavin reductase HpaCSt [Sulfurisphaera tokodaii]
Man 2016, Names used: frd1 [Corynebacterium crenatum]; Frd181 [Corynebacterium crenatum]; NAD(P)H-dependent H2O2-forming flavin reductase [Corynebacterium crenatum]
Caux 2021, Protein: fre (P0AEN1)
Caux 2021, Names used: flavin reductase; fre